Saccharomyces cerevisiae S288C: enzymatic reactions outside pathways, EC 3.6

Source: YeastCyc

Reactions:
- GTP + H2O => GMP + diphosphate + H+ (EC 3.6.1.9; RXN-14140)
   enzyme: GTP diphosphatase, encoded by NPP2 (YEL016C), NPP1 (YCR026C)
- UTP + H2O => UMP + diphosphate + H+ (EC 3.6.1.9; RXN-14139)
   enzyme: UTP diphosphatase, encoded by NPP2 (YEL016C), NPP1 (YCR026C)
- a 5'-(N7-methyl 5'-triphosphoguanosine)-(ribonucleotide)-[mRNA] + H2O => N7-methylguanosine 5'-phosphate + a diphospho-5'-ribonucleotide-[mRNA] + 2 H+ (EC 3.6.1.59; RXN-12826)
   enzyme: 5'-(N(7)-methyl 5'-triphosphoguanosine)-(mRNA) diphosphatase, gene not recorded (protein CPX-1185)
   enzyme: 5′-(N7-methyl 5′-triphosphoguanosine)-[mRNA] diphosphatase, gene not recorded (protein CPX-1179)
- a 5'-(N7-methyl 5'-triphosphoguanosine)-(ribonucleotide)-[mRNA] + H2O => N7-methylguanosine 5'-diphosphate + a 5'-phosphopurine-[mRNA] + 2 H+ (EC 3.6.1.62; RXN-12817)
   enzyme: decapping enzyme complex catalytic subunit, gene not recorded (protein CPX-1628)
- a 1,2-diacyl-sn-glycerol 3-diphosphate + H2O => a phosphatidate + phosphate + H+ (EC 3.6.1.75; RXN-11277)
   enzyme: diacylglycerol diphosphate phosphatase, encoded by LPP1 (YDR503C); evidence: experimental, PMID 9603941
   enzyme: diacylglycerol pyrophosphate phosphatase, encoded by DPP1 (YDR284C); inhibited by diphosphate; Km a 1,2-diacyl-sn-glycerol 3-diphosphate 230 µM; evidence: experimental, PMID 8567632, 10545184
- 1D-myo-inositol 3-diphosphate 1,2,4,5,6-pentakisphosphate + H2O <=> 2 H+ + phytate + phosphate (EC 3.6.1.52; RXN-10978)
   enzyme: diadenosine and diphosphoinositol polyphosphate phosphohydrolase, encoded by DDP1 (YOR163W)
- 1D-myo-inositol 1-diphosphate 2,3,4,5,6-pentakisphosphate + H2O <=> phytate + phosphate + H+ (EC 3.6.1.52; RXN-10977)
   enzyme: diadenosine and diphosphoinositol polyphosphate phosphohydrolase, encoded by DDP1 (YOR163W)
- 1D-myoinositol 5-diphosphate 1,2,3,4,6-pentakisphosphate + H2O => phytate + phosphate + H+ (EC 3.6.1.52; RXN-10964)
   enzyme: 1D-myoinositol 5-diphosphate 1,2,3,4,6-pentakisphosphate phosphatase, encoded by SIW14 (YNL032W); Km 1D-myoinositol 5-diphosphate 1,2,3,4,6-pentakisphosphate 35 µM; kcat 1D-myoinositol 5-diphosphate 1,2,3,4,6-pentakisphosphate 2.5 /s; evidence: experimental, PMID 26828065. Note: Activity toward 4-nitrophenyl phosphate, polyphosphate and lipid inositol phosphates was low [PMID 26828065].
   enzyme: diadenosine and diphosphoinositol polyphosphate phosphohydrolase, encoded by DDP1 (YOR163W)
- a diphospho-1D-myo-inositol tetrakisphosphate + H2O => D-myo-inositol 1,3,4,5,6-pentakisphosphate + phosphate + H+ (EC 3.6.1.52; RXN-10963)
   enzyme: diadenosine and diphosphoinositol polyphosphate phosphohydrolase, encoded by DDP1 (YOR163W)
- a 5'-triphospho-purine-[mRNA] + H2O => a diphospho-5'-purine-3'-[mRNA] + phosphate + H+ (EC 3.6.1.74; POLYNUCLEOTIDE-5-PHOSPHATASE-RXN)
   enzyme: polynucleotide 5'-phosphatase, encoded by CTL1 (YMR180C)
- a nucleoside triphosphate + H2O => a nucleoside 5'-monophosphate + diphosphate + H+ (EC 3.6.1.9; NUCLEOTIDE-PYROPHOSPHATASE-RXN)
   enzyme: nucleoside triphosphate pyrophosphohydrolase, encoded by HAM1 (YJR069C)
   enzyme: nucleotide diphosphatase, encoded by NPP2 (YEL016C), NPP1 (YCR026C)
- H2O + diphosphate => H+ + 2 phosphate (EC 3.6.1.1; INORGPYROPHOSPHAT-RXN)
   enzyme: inorganic diphosphatase, encoded by IPP1 (YBR011C)
   enzyme: inorganic pyrophosphatase, encoded by PPA2 (YMR267W)
- H2O + GDP => H+ + GMP + phosphate (EC 3.6.1.42; GUANOSINE-DIPHOSPHATASE-RXN)
   enzyme: guanosine diphosphatase of Golgi membrane, encoded by GDA1 (YEL042W)
- ITP + H2O => H+ + IMP + diphosphate (EC 3.6.1.66, 3.6.1.9; RXN0-6382)
   enzyme: ITP diphosphatase, encoded by NPP2 (YEL016C), NPP1 (YCR026C)
- GTP + H2O => H+ + GDP + phosphate (EC 3.6.1, 3.6.1.15, 3.6.5.6, 3.6.5.5, 3.6.5.4, 3.6.5.3, 3.6.5.2, 3.6.5.1; RXN0-5462)
   enzyme: putative GTPase, encoded by LSG1 (YGL099W), RHB1 (YCR027C), NOG1 (YPL093W), YOR262W, NOG2 (YNR053C), MTG1 (YMR097C)
   enzyme: nucleoside-triphosphatase, encoded by FAP7 (YDL166C)
   enzyme: GTPase, encoded by BMS1 (YPL217C), RIA1 (YNL163C), GUF1 (YLR289W), NPA3 (YJR072C), MTG2 (YHR168W)
- dTTP + H2O => H+ + dTMP + diphosphate (EC 3.6.1.9; RXN0-5107)
   enzyme: dTTP diphosphatase, encoded by NPP2 (YEL016C), NPP1 (YCR026C)
- NADH + H2O <=> 2 H+ + reduced β-nicotinamide D-ribonucleotide + AMP (EC 3.6.1.22; RXN0-4401)
   enzyme: NAD(+) diphosphatase, encoded by NPY1 (YGL067W)
- dGTP + H2O => H+ + dGMP + diphosphate (EC 3.6.1.9, 3.6.1; RXN0-385)
   enzyme: dGTP diphosphatase, encoded by NPP2 (YEL016C), NPP1 (YCR026C)
- dATP + H2O => dAMP + diphosphate + H+ (EC 3.6.1, 3.6.1.9; RXN0-384)
   enzyme: dATP diphosphatase, encoded by NPP2 (YEL016C), NPP1 (YCR026C)
- CTP + H2O => H+ + CMP + diphosphate (EC 3.6.1.9, 3.6.1.65; RXN0-383)
   enzyme: CTP diphosphatase, encoded by NPP2 (YEL016C), NPP1 (YCR026C)
- ADP-D-ribose + H2O => AMP + D-ribofuranose 5-phosphate + 2 H+ (EC 3.6.1.53, 3.6.1.13; RXN0-1441)
   enzyme: YSA1, encoded by YSA1 (YBR111C)
- long chain polyphosphate + H2O => long chain polyphosphate + phosphate (EC 3.6.1.11; EXOPOLYPHOSPHATASE-RXN)
   enzyme: exopolyphosphatase, encoded by PPX1 (YHR201C)
   enzyme: PPN1, encoded by PPN1 (YDR452W)
- a polyphosphate + n H2O <=> an oligophosphate (EC 3.6.1.10; ENDOPOLYPHOSPHATASE-RXN)
   enzyme: endopolyphosphatase, encoded by PPN1 (YDR452W)
   enzyme: polyphosphatase, encoded by DDP1 (YOR163W)
- a dolichyl diphosphate + H2O <=> a dolichyl phosphate + H+ + phosphate (EC 3.6.1.43; DOLICHYLDIPHOSPHATASE-RXN)
   enzyme: CAX4, encoded by CAX4 (YGR036C)
- dCTP + H2O => H+ + dCMP + diphosphate (EC 3.6.1.9, 3.6.1.12, 3.6.1.65; DCTP-PYROPHOSPHATASE-RXN)
   enzyme: dCTP diphosphatase, encoded by NPP2 (YEL016C), NPP1 (YCR026C)
- P1,P3-bis(5'-adenosyl) triphosphate + H2O <=> 2 H+ + AMP + ADP (EC 3.6.1.29; BIS5-ADENOSYL-TRIPHOSPHATASE-RXN)
   enzyme: bis(5'-adenosyl)-triphosphatase, encoded by HNT2 (YDR305C)
- H2O + a pyrophosphate-containing inositol phosphate => phosphate + a myo-inositol-polyphosphate (EC 3.6.1.52; 3.6.1.52-RXN)
   enzyme: diadenosine and diphosphoinositol polyphosphate phosphohydrolase, encoded by DDP1 (YOR163W)
